Protein: TTI1 (TELO2 interacting protein 1)
Species: Homo sapiens
Database: PhosphoSitePlus regulatory sites
Protein type: DNA repair, damage
UniProt: O43156

Modified sites with a known effect (1):
- S828 phosphorylation: DVADGNVsDFDNEEE | function: protein degradation; molecular association, regulation; ubiquitination; enzymatic activity, induced; phosphorylation | process: cell growth, induced; signaling pathway regulation; translation, inhibited | protein binding: DNAPK (induced); ATM (induced); FBXO9 (induced) | note: mutation of site S828 increase phosphorylation of S6K1 and S6, mediates mTORC1 signaling | PMID 23263282; 24657168
